Pathway: L-arginine biosynthesis
Organism: Halorhodospira halophila (strain DSM 244 / SL1) (Ectothiorhodospira halophila (strain DSM 244 / SL1))

Class: Amino-acid biosynthesis

Sub-pathway: L-arginine from L-ornithine and carbamoyl phosphate
Step 1 of 3: Ornithine carbamoyltransferase, gene argF (Hhal_0726), UniProt A1WUZ6, EC 2.1.3.3
  carbamoyl phosphate + L-ornithine = L-citrulline + phosphate + H(+) [RHEA:19513]
  Location: Cytoplasm
  Evidence for the pathway: by sequence model
Step 2 of 3: Argininosuccinate synthase, gene argG (Hhal_0725), UniProt A1WUZ5, EC 6.3.4.5
  L-citrulline + L-aspartate + ATP = 2-(N(omega)-L-arginino)succinate + AMP + diphosphate + H(+) [RHEA:10932]
  Location: Cytoplasm
  Evidence for the pathway: by sequence model
Step 3 of 3: Argininosuccinate lyase, gene argH (Hhal_1024), UniProt A1WVT8, EC 4.3.2.1
  2-(N(omega)-L-arginino)succinate = fumarate + L-arginine [RHEA:24020]
  Location: Cytoplasm
  Evidence for the pathway: by sequence model

Sub-pathway: N(2)-acetyl-L-ornithine from L-glutamate
Step 2 of 4: Acetylglutamate kinase, gene argB (Hhal_2296), UniProt A1WZE7, EC 2.7.2.8
  N-acetyl-L-glutamate + ATP = N-acetyl-L-glutamyl 5-phosphate + ADP [RHEA:14629]
  Location: Cytoplasm
  Evidence for the pathway: by sequence model
Step 3 of 4: N-acetyl-gamma-glutamyl-phosphate reductase, gene argC (Hhal_0880), UniProt A1WVE4, EC 1.2.1.38
  N-acetyl-L-glutamate 5-semialdehyde + phosphate + NADP(+) = N-acetyl-L-glutamyl 5-phosphate + NADPH + H(+) [RHEA:21588]
  Location: Cytoplasm
  Evidence for the pathway: by sequence model
